ModelSEED biochemistry: compounds

Justicidin A (cpd07519): formula C22H18O7, charge 0, mass 394.0; SMILES COc1cc2c(OC)c3c(c(-c4ccc5c(c4)OCO5)c2cc1OC)C(=O)OC3; InChIKey ANFSXHKDCKWWDB-UHFFFAOYSA-N; KEGG C10633
Acrophylline (cpd07520): formula C17H17NO3, charge 0, mass 283.0; SMILES COc1ccc2c(=O)c3ccoc3n(CC=C(C)C)c2c1; InChIKey GARIOWCJZYSSOE-UHFFFAOYSA-N; KEGG C10634
Aniflorine (cpd07521): formula C20H21N3O3, charge 0, mass 351.0; SMILES COc1cccc2c(=O)n3c(nc12)[C@](O)(c1ccccc1N(C)C)CC3; InChIKey HSGFCNFPJXZBFJ-HXUWFJFHSA-N; KEGG C10635
Anisessine (cpd07523): formula C20H19N3O3, charge 0, mass 349.0; SMILES CCOC(=O)c1ccccc1NC1CCn2c1nc1ccccc1c2=O; InChIKey XESDUHSYWZBXPQ-UHFFFAOYSA-N; KEGG C10637
Kadsurenone (cpd07524): formula C21H24O5, charge 0, mass 356.0; SMILES C=CCC1=C[C@@]2(OC)C(=CC1=O)O[C@H](c1ccc(OC)c(OC)c1)[C@H]2C; InChIKey VDYACOATPFOZIO-UBWHGVKJSA-N; KEGG C10638
Anisotine (cpd07525): formula C20H19N3O3, charge 0, mass 349.0; SMILES CNc1ccc(C2CCn3c2nc2ccccc2c3=O)cc1C(=O)OC; InChIKey FZKRWTVMKFSFSG-UHFFFAOYSA-N; KEGG C10639
Kadsurin A (cpd07526): formula C21H24O6, charge 0, mass 372.0; SMILES C=CCC1=C[C@]2(OC)[C@H](C)[C@@H](c3ccc4c(c3)OCO4)O[C@]2(OC)CC1=O; InChIKey YVRYZXAHRGGELT-MZNUGIIHSA-N; KEGG C10640
Arborine (cpd07528): formula C16H14N2O, charge 0, mass 250.0; SMILES Cn1c(Cc2ccccc2)nc(=O)c2ccccc21; InChIKey XVPZRKIQCKKYNE-UHFFFAOYSA-N; synonyms Glycosine; KEGG C10642
Arborinine (cpd07529): formula C16H15NO4, charge 0, mass 285.0; SMILES COc1cc2c(c(O)c1OC)c(=O)c1ccccc1n2C; InChIKey ATBZZQPALSPNMF-UHFFFAOYSA-N; KEGG C10643
Atalanine (cpd07530): formula C34H30N2O9, charge 0, mass 610.0; SMILES COc1cc(O)c2c(=O)c3ccc(Oc4cccc5c(=O)c6c(O)cc7c(c6n(C)c45)[C@H](O)[C@@H](C(C)C)O7)c(O)c3n(C)c2c1; InChIKey PLAXYWZLYBHIDB-SZAHLOSFSA-N; KEGG C10644
Atalaphylline (cpd07531): formula C23H25NO4, charge 0, mass 379.0; SMILES CC(C)=CCc1c(O)c(CC=C(C)C)c2[nH]c3c(O)cccc3c(=O)c2c1O; InChIKey GLXYKTASIIUSRC-UHFFFAOYSA-N; KEGG C10645
Balfourodine (cpd07533): formula C16H19NO4, charge 0, mass 289.0; SMILES COc1cccc2c(=O)c3c(n(C)c12)O[C@@H](C(C)(C)O)C3; InChIKey VPNKCPHNFBSHAP-GFCCVEGCSA-N; synonyms (+)-Balfourodine; KEGG C10647
Balfourodinium (cpd07534): formula C17H22NO4, charge 1, mass 304.0; SMILES COC1=C2C[C@H](C(C)(C)O)[O+]=C2N(C)c2c(OC)cccc21; InChIKey OQZCPLGYHZLFBM-CYBMUJFWSA-N; KEGG C10648
Bucharaine (cpd07535): formula C19H25NO4, charge 0, mass 331.0; SMILES C/C(=C\COc1cc(=O)[nH]c2ccccc12)CCC(O)C(C)(C)O; InChIKey PBWIOAMUZKICDN-JLHYYAGUSA-N; KEGG C10649
Licarin A (cpd07536): formula C20H22O4, charge 0, mass 326.0; SMILES C/C=C/c1cc(OC)c2c(c1)[C@H](C)[C@@H](c1ccc(O)c(OC)c1)O2; InChIKey ITDOFWOJEDZPCF-FNINDUDTSA-N; synonyms (+)(-)-trans-Dehydrodiisoeugenol; KEGG C10650
Magnolol (cpd07537): formula C18H18O2, charge 0, mass 266.0; SMILES C=CCc1ccc(O)c(-c2cc(CC=C)ccc2O)c1; InChIKey VVOAZFWZEDHOOU-UHFFFAOYSA-N; KEGG C10651
Bucharidine (cpd07538): formula C19H25NO4, charge 0, mass 330.0; SMILES CC(c1c(O)[nH]c2ccccc2c1=O)C1(C)CCC(O)C(C)(C)O1; InChIKey FNNBYKQCHDQXOO-UHFFFAOYSA-N; KEGG C10652
Buntanine (cpd07539): formula C20H21NO5, charge 0, mass 355.0; SMILES COc1c(O)ccc2c(=O)c3c(O)c(CC=C(C)C)c(O)cc3n(C)c12; InChIKey XUUGIWDILRFFER-UHFFFAOYSA-N; KEGG C10653
Casimiroin (cpd07540): formula C12H11NO4, charge 0, mass 233.0; SMILES COc1cc(=O)n(C)c2c3c(ccc12)OCO3; InChIKey DPXXJCMMMXZVSW-UHFFFAOYSA-N; KEGG C10654
Cusparine (cpd07541): formula C19H18NO3, charge 1, mass 307.0; SMILES COc1cc(CCc2ccc3c(c2)OCO3)[nH+]c2ccccc12; InChIKey RIXOVHWIYRZQDC-UHFFFAOYSA-O; KEGG C10655
Deoxypeganine (cpd07542): formula C11H13N2, charge 1, mass 173.0; SMILES c1ccc2c(c1)CN1CCCC1=[NH+]2; InChIKey WUFQLZTXIWKION-UHFFFAOYSA-O; synonyms 3-Deoxyvasicine; KEGG C10656
Magnosalicin (cpd07543): formula C24H32O7, charge 0, mass 432.0; SMILES COc1cc(OC)c([C@H]2[C@H](C)[C@@H](c3cc(OC)c(OC)cc3OC)O[C@H]2C)cc1OC; InChIKey XCWBENSTFQIQNV-NHCASCSRSA-N; KEGG C10657
Magnoshinin (cpd07544): formula C24H30O6, charge 0, mass 414.0; SMILES COc1cc(OC)c([C@H]2c3c(c(OC)cc(OC)c3OC)C=C(C)[C@@H]2C)cc1OC; InChIKey MWJAXRZVJODRGN-FPTDNZKUSA-N; KEGG C10658
Deoxyvasicinone (cpd07545): formula C11H10N2O, charge 0, mass 186.0; SMILES O=c1c2ccccc2nc2n1CCC2; InChIKey VARHXCYGZKSOOO-UHFFFAOYSA-N; synonyms 2,3-Trimethylene-4-quinazolone; KEGG C10659
Dubamine (cpd07547): formula C16H11NO2, charge 0, mass 249.0; SMILES c1ccc2nc(-c3ccc4c(c3)OCO4)ccc2c1; InChIKey VQHLFUQPZRTKIV-UHFFFAOYSA-N; KEGG C10661
Dubinidine (cpd07548): formula C15H17NO4, charge 0, mass 275.0; SMILES COc1c2c(nc3ccccc13)OC(C(C)(O)CO)C2; InChIKey NETGEQWGGLFVRL-UHFFFAOYSA-N; KEGG C10662
Echinopsine (cpd07549): formula C10H9NO, charge 0, mass 159.0; SMILES Cn1ccc(=O)c2ccccc21; InChIKey CSJAXRKDCCWCSJ-UHFFFAOYSA-N; KEGG C10663
Acetosyringone (cpd07550): formula C10H12O4, charge 0, mass 196.0; SMILES COc1cc(C(C)=O)cc(OC)c1O; InChIKey OJOBTAOGJIWAGB-UHFFFAOYSA-N; synonyms 1-(4-hydroxy-3,5-dimethoxyphenyl)ethan-1-one; 4'-Hydroxy-3',5'-dimethoxyacetophenone; 4-hydroxy-3,5-dimethoxyacetophenone; KEGG C10664; MetaCyc CPD-25081
Echinorine (cpd07551): formula C11H12NO, charge 1, mass 174.0; SMILES C[O+]=c1ccn(C)c2ccccc12; InChIKey KPTSUNASDHGNQY-UHFFFAOYSA-N; synonyms Quinolinium, 4-methoxy-1-methyl-; KEGG C10665
Evoprenine (cpd07552): formula C20H21NO4, charge 0, mass 339.0; SMILES COc1c(OCC=C(C)C)cc2c(c1O)c(=O)c1ccccc1n2C; InChIKey SKJRDJBAXQXFJY-UHFFFAOYSA-N; KEGG C10666
3-Acetyl-6-methoxybenzaldehyde (cpd07553): formula C10H10O3, charge 0, mass 178.0; SMILES COc1ccc(C(C)=O)cc1C=O; InChIKey WGQVKYPDHREEJU-UHFFFAOYSA-N; KEGG C10667
Evoxanthidine (cpd07554): formula C15H11NO4, charge 0, mass 269.0; SMILES COc1c2c(cc3[nH]c4ccccc4c(=O)c13)OCO2; InChIKey HHCAZEOWGVDROC-UHFFFAOYSA-N; KEGG C10668
Agrimol C (cpd07555): formula C36H42O12, charge -2, mass 665.0; SMILES CCCC(=O)c1c(O)c(Cc2c([O-])c(C)c(OC)c(C(=O)CCC)c2O)c([O-])c(Cc2c(O)c(C)c(OC)c(C(=O)CCC)c2O)c1O; InChIKey PFWJPXGNICZIQB-UHFFFAOYSA-L; KEGG C10669
Evoxine (cpd07556): formula C18H21NO6, charge 0, mass 347.0; SMILES COc1c2ccoc2nc2c(OC)c(OCC(O)C(C)(C)O)ccc12; InChIKey FGANMDNHTVJAHL-UHFFFAOYSA-N; synonyms 2,3-Butanediol, 1-((4,8-dimethoxyfuro(2,3-b)quinolin-7-yl)oxy)-3-methyl-, (+)-; KEGG C10670
Agrimophol (cpd07557): formula C26H33O8, charge -1, mass 473.0; SMILES CCCC(=O)c1c(O)c(C[C@]2(C)C(=O)C(C(=O)[C@H](C)CC)=C([O-])C(C)=C2O)c(O)c(C)c1OC; InChIKey NQGCBDWQKDAGTK-RYZVSIALSA-M; KEGG C10671; MetaCyc CPD-21395
Aspidin (cpd07558): formula C25H31O8, charge -1, mass 459.0; SMILES CCCC(=O)c1c(O)c(CC2C(=O)[C-](C(=O)CCC)C(=O)C(C)(C)C2=O)c(O)c(C)c1OC; InChIKey ARAQYWFAOGNUOM-UHFFFAOYSA-N; KEGG C10672
Aspidinol (cpd07559): formula C12H16O4, charge 0, mass 224.0; SMILES CCCC(=O)c1c(O)cc(OC)c(C)c1O; InChIKey GJRJTYFSORWKBE-UHFFFAOYSA-N; KEGG C10673
Danielone (cpd07560): formula C10H12O5, charge 0, mass 212.0; SMILES COc1cc(C(=O)CO)cc(OC)c1O; InChIKey ZTBAPEIDNUHRNC-UHFFFAOYSA-N; KEGG C10674
3',4'-Dihydroxyacetophenone (cpd07561): formula C8H8O3, charge 0, mass 152.0; SMILES CC(=O)c1ccc(O)c(O)c1; InChIKey UCQUAMAQHHEXGD-UHFFFAOYSA-N; KEGG C10675
Fagarine (cpd07562): formula C13H11NO3, charge 0, mass 229.0; SMILES COc1c2ccoc2nc2c(OC)cccc12; InChIKey KFBCTNNQFGONHB-UHFFFAOYSA-N; synonyms gamma-Fagarine; KEGG C10676
Febrifugine (cpd07563): formula C16H20N3O3, charge 1, mass 301.0; SMILES O=C(C[C@@H]1[NH2+]CCC[C@H]1O)Cn1cnc2ccccc2c1=O; InChIKey FWVHWDSCPKXMDB-LSDHHAIUSA-O; KEGG C10677
Flindersiamine (cpd07564): formula C14H11NO5, charge 0, mass 273.0; SMILES COc1c2ccoc2nc2c(OC)c3c(cc12)OCO3; InChIKey IMJCEVWDXKCHOI-UHFFFAOYSA-N; KEGG C10678
Flindersine (cpd07565): formula C14H13NO2, charge 0, mass 227.0; SMILES CC1(C)C=Cc2c(c3ccccc3[nH]c2=O)O1; InChIKey PXNMNABLQWUMCX-UHFFFAOYSA-N; KEGG C10679
4-O-Methylphloracetophenone (cpd07566): formula C9H10O4, charge 0, mass 182.0; SMILES COc1cc(O)c(C(C)=O)c(O)c1; InChIKey GKSGTWUNURZTKD-UHFFFAOYSA-N; synonyms 2',6'-Dihydroxy-4'-methoxyacetophenone; KEGG C10680
Furofoline I (cpd07567): formula C16H11NO3, charge 0, mass 265.0; SMILES Cn1c2ccccc2c(=O)c2c(O)cc3occc3c21; InChIKey ZFFUGPKCSIVPEI-UHFFFAOYSA-N; KEGG C10681
Galipine (cpd07569): formula C20H21NO3, charge 0, mass 323.0; SMILES COc1ccc(CCc2cnc3ccccc3c2OC)cc1OC; InChIKey JOJJOVBSZOUHPU-UHFFFAOYSA-N; KEGG C10683
2',6'-Dimethoxy-4'-hydroxyacetophenone (cpd07570): formula C10H12O4, charge 0, mass 196.0; SMILES COc1cc(O)cc(OC)c1C(C)=O; InChIKey AZRTXUQINTVMDW-UHFFFAOYSA-N; KEGG C10684
Glycobismine A (cpd07571): formula C37H34N2O6, charge 0, mass 602.0; SMILES CC(C)=CCc1c(O)c(C2CC(C)(C)Oc3cc(O)c4c(=O)c5ccccc5[nH]c4c32)c(O)c2c(=O)c3ccccc3n(C)c12; InChIKey MFWOOIANDMHWSJ-UHFFFAOYSA-N; KEGG C10685
Glycoperine (cpd07572): formula C19H21NO8, charge 0, mass 391.0; SMILES COc1c2ccoc2nc2c(OC)c(O[C@@H]3O[C@@H](C)[C@H](O)[C@@H](O)[C@H]3O)ccc12; InChIKey KJOKSAQCWDHTOL-QTOAMZBASA-N; KEGG C10686
Glycophymoline (cpd07573): formula C16H14N2O, charge 0, mass 250.0; SMILES COc1nc(Cc2ccccc2)nc2ccccc12; InChIKey IYFCZALHGYMIIU-UHFFFAOYSA-N; KEGG C10687
Glycosminine (cpd07574): formula C15H12N2O, charge 0, mass 236.0; SMILES O=c1[nH]c(Cc2ccccc2)nc2ccccc12; InChIKey ZDUVLDCZFKNYHH-UHFFFAOYSA-N; KEGG C10688
Graveoline (cpd07575): formula C17H13NO3, charge 0, mass 279.0; SMILES Cn1c(-c2ccc3c(c2)OCO3)cc(=O)c2ccccc21; InChIKey COBBNRKBTCBWQP-UHFFFAOYSA-N; KEGG C10689
Megaphone (cpd07576): formula C22H30O6, charge 0, mass 390.0; SMILES C=CC[C@]1([C@H](C)[C@@H](O)c2cc(OC)c(OC)c(OC)c2)C[C@@H](OC)C=CC1=O; InChIKey JCRROBQLLRCCAV-SQKDIAQBSA-N; KEGG C10690
Haplodimerine (cpd07577): formula C28H26N2O6, charge 0, mass 486.0; SMILES COc1ccc2c(OC)c3c(nc2c1OC)O[C@@H]1[C@H]3[C@@H]2c3c(c4ccccc4[nH]c3=O)OC(C)(C)[C@H]12; InChIKey ZTSCGHFGGQONGE-XHFAZCCNSA-N; KEGG C10691
Haplophyllidine (cpd07578): formula C18H23NO4, charge 0, mass 317.0; SMILES COc1c2c(nc3occc13)[C@@](CC=C(C)C)(OC)[C@H](O)CC2; InChIKey RNZIQNGNLJSLHV-KDOFPFPSSA-N; KEGG C10692
Filicin (cpd07579): formula C36H41O12, charge -3, mass 665.0; SMILES CCCC(=O)C1=C([O-])C(C)(C)C(=O)C(Cc2c(O)c(CC3=C([O-])C(C)(C)C([O-])=C(C(=O)CCC)C3=O)c(O)c(C(=O)CCC)c2O)C1=O; InChIKey QQLZZBZQJHZZPR-UHFFFAOYSA-K; synonyms Filixic acid BBB; KEGG C10693
Haplopine (cpd07580): formula C13H11NO4, charge 0, mass 245.0; SMILES COc1c2ccoc2nc2c(OC)c(O)ccc12; InChIKey LJKPBWHZRNQEMO-UHFFFAOYSA-N; synonyms Heliparvifoline; KEGG C10694
Hydroquinidine (cpd07582): formula C20H27N2O2, charge 1, mass 327.0; SMILES CC[C@H]1C[NH+]2CCC1C[C@@H]2[C@@H](O)c1ccnc2ccc(OC)cc12; InChIKey LJOQGZACKSYWCH-NBGVHYBESA-O; KEGG C10696
Isodictamnine (cpd07583): formula C12H9NO2, charge 0, mass 199.0; SMILES Cn1c2ccccc2c(=O)c2ccoc21; InChIKey FUVCJKNEOUWLPI-UHFFFAOYSA-N; KEGG C10697
Isofebrifugine (cpd07584): formula C16H20N3O3, charge 1, mass 301.0; SMILES O=c1c2ccccc2ncn1CC1(O)C[C@@H]2[NH2+]CCC[C@@H]2O1; InChIKey YLYLCQRQSRDSQR-ADTLFGHVSA-O; KEGG C10698
Japonine (cpd07585): formula C18H17NO3, charge 0, mass 295.0; SMILES COc1ccc2c(c1)c(=O)c(OC)c(-c1ccccc1)n2C; InChIKey XTBMLWZKNWXUHV-UHFFFAOYSA-N; KEGG C10699
Kokusaginine (cpd07587): formula C14H13NO4, charge 0, mass 259.0; SMILES COc1cc2nc3occc3c(OC)c2cc1OC; InChIKey JBRXRVFXQIKPEA-UHFFFAOYSA-N; synonyms Furo(2,3-b)quinoline, 4,6,7-trimethoxy-; KEGG C10701
4'-Hydroxy-3'-prenylacetophenone (cpd07588): formula C13H16O2, charge 0, mass 204.0; SMILES CC(=O)c1ccc(O)c(CC=C(C)C)c1; InChIKey QJAPFSSVKIZTMR-UHFFFAOYSA-N; KEGG C10702
Leiokinine A (cpd07589): formula C14H17NO2, charge 0, mass 231.0; SMILES CCCc1c(OC)c(=O)c2ccccc2n1C; InChIKey GEGKYZYCKNLWLI-UHFFFAOYSA-N; KEGG C10703
alpha-Kosin (cpd07590): formula C25H30O8, charge -2, mass 459.0; SMILES COc1c(C)c(O)c(Cc2c([O-])c(C)c(OC)c(C(=O)C(C)C)c2O)c([O-])c1C(=O)C(C)C; InChIKey KPKGKOASFCAMGD-UHFFFAOYSA-L; KEGG C10704
Lemobiline (cpd07591): formula C15H17NO2, charge 0, mass 243.0; SMILES CC1c2c(n(C)c3ccccc3c2=O)OC1(C)C; InChIKey BXTFNWWMVUHWQA-UHFFFAOYSA-N; KEGG C10705